RHEA:60500: a 2-acyl-6-alpha-D-glucosaminyl-1-(1-radyl,2-acyl-sn-glycero-3-phospho)-1D-myo-inositol + a di-trans,poly-cis-dolichyl beta-D-mannosyl phosphate = a 2-acyl-6-(alpha-D-mannosyl-(1->4)-alpha-D-glucosaminyl)-1-(1-radyl,2-acyl-sn-glycero-3-phospho)-1D-myo-inositol + a di-trans,poly-cis-dolichyl phosphate + H(+)

Left side:
- a 2-acyl-6-alpha-D-glucosaminyl-1-(1-radyl,2-acyl-sn-glycero-3-phospho)-1D-myo-inositol [2-acyl-6-α-D-glucosaminyl-1-(1-radyl,2-acyl-sn-glycero-3-phospho)-1D-myo-inositol zwitterion]: CHEBI:143817; formula C17H27NO17PR3, charge 0; SMILES *OC[C@H](COP(=O)([O-])O[C@@H]1[C@H](OC(*)=O)[C@H](O)[C@@H](O)[C@H](O)[C@H]1O[C@H]1O[C@H](CO)[C@@H](O)[C@H](O)[C@H]1[NH3+])OC(*)=O
- a di-trans,poly-cis-dolichyl beta-D-mannosyl phosphate: POLYMER:19501; formula C26H46O9P(C5H8)n-1, charge (-1)(0)n-1; polymer of CHEBI:58211
Right side:
- a 2-acyl-6-(alpha-D-mannosyl-(1->4)-alpha-D-glucosaminyl)-1-(1-radyl,2-acyl-sn-glycero-3-phospho)-1D-myo-inositol [2-acyl-6-(α-D-mannosyl-(1→4)-α-D-glucosaminyl)-1-(1-radyl,2-acyl-sn-glycero-3-phospho)-1D-myo-inositol zwitterion]: CHEBI:143818; formula C23H37NO22PR3, charge 0; SMILES *OC[C@H](COP(=O)([O-])O[C@@H]1[C@H](OC(*)=O)[C@H](O)[C@@H](O)[C@H](O)[C@H]1O[C@H]1O[C@H](CO)[C@@H](O[C@H]2O[C@H](CO)[C@@H](O)[C@H](O)[C@@H]2O)[C@H](O)[C@H]1[NH3+])OC(*)=O
- a di-trans,poly-cis-dolichyl phosphate: POLYMER:19498; formula C20H35O4P(C5H8)n-1, charge (-2)(0)n-1; polymer of CHEBI:57683
- H(+) [hydron]: CHEBI:15378; formula H, charge 1; SMILES [H+]
Status: approved, chemically balanced.
Gene Ontology function: GO:0180041 dol-P-Man:GlcN-acyl-PI alpha-1,4-mannosyltransferase activity

Enzymes curated in Swiss-Prot (9 proteins, 9 organisms):
- Homo sapiens (Human): PIGM, GPI alpha-1,4-mannosyltransferase I, catalytic subunit (Q9H3S5; physiological direction left-to-right; experimental; PMID:11226175)
- Rattus norvegicus (Rat): Pigm, GPI alpha-1,4-mannosyltransferase I, catalytic subunit (Q9EQY6; physiological direction left-to-right; experimental; PMID:15635094)
- Bos taurus (Bovine): PIGM, GPI alpha-1,4-mannosyltransferase I, catalytic subunit (Q5EA10; physiological direction left-to-right; by similarity)
- Danio rerio (Zebrafish) (Brachydanio rerio): pigm, GPI alpha-1,4-mannosyltransferase I, catalytic subunit (Q7T310; physiological direction left-to-right; by similarity)
- Gallus gallus (Chicken): PIGM, GPI alpha-1,4-mannosyltransferase I, catalytic subunit (Q5F380; physiological direction left-to-right; by similarity)
- Macaca fascicularis (Crab-eating macaque) (Cynomolgus monkey): PIGM, GPI alpha-1,4-mannosyltransferase I, catalytic subunit (Q4R4E1; physiological direction left-to-right; by similarity)
- Mus musculus (Mouse): Pigm, GPI alpha-1,4-mannosyltransferase I, catalytic subunit (Q8C2R7; physiological direction left-to-right; by similarity)
- Pongo abelii (Sumatran orangutan) (Pongo pygmaeus abelii): PIGM, GPI alpha-1,4-mannosyltransferase I, catalytic subunit (Q5RAH7; physiological direction left-to-right; by similarity)
- Xenopus tropicalis (Western clawed frog) (Silurana tropicalis): pigm, GPI alpha-1,4-mannosyltransferase I, catalytic subunit (Q66IJ4; physiological direction left-to-right; by similarity)

Literature: PMID:17519279, PMID:15635094, PMID:11226175
